Ligand: RN1734
Type: synthetic organic

Targets:
- TRPV4 [Trpv4] (channel blocker, inhibition; pIC50 5.2; mouse; PMID 19737537)
- TRPV4 [Trpv4] (channel blocker, inhibition; pIC50 5.5; rat; PMID 19737537)
- TRPV4 [TRPV4] (channel blocker, inhibition, selective; pIC50 5.6; human; PMID 19737537)